Reaction: 3-Oxo-OPC4-CoA (MNXM731107) [side 1] = 3-Oxo-OPC4-CoA (MNXM731107) [side 2]
Mass and charge balanced. Transport between compartments.
Compounds:
- 3-Oxo-OPC4-CoA (MNXM731107; keggC:C16338), C35H54N7O19P3S, charge 0, SMILES CC/C=C\C[C@@H]1C(=O)CC[C@@H]1CC(=O)CC(=O)SCCNC(=O)CCNC(=O)[C@H](O)C(C)(C)COP(=O)(O)OP(=O)(O)OC[C@H]1O[C@@H](N2C=NC3=C2N=CN=C3N)[C@H](O)[C@@H]1OP(=O)(O)O

The same reaction in each source database:
- ModelSEED: OPC4-3-ketoacyl-CoA [inside] = OPC4-3-ketoacyl-CoA [outside]

Names: TR_met701_c_m; TR_met701_c_x

Source identifiers: ModelSEED rxn32890, ModelSEED rxn32900
MetaNetX MNXR180226
